Regulon: NrdR regulon
Species: Staphylococcus haemolyticus JCSC1435
Database: RegPrecise 3
Biological process: Deoxyribonucleotide biosynthesis
Effector: Deoxyribonucleotides
Regulator family: NrdR
Regulator locus tag: SH1239
Regulog: NrdR - Staphylococcaceae
Regulator type: Transcription factor
Regulation mode: repressor
Size: 3 genes in 1 operons
Method: comparative genomics reconstruction; positions are relative to the first gene's start codon

Regulated operons:
Operon nrdI-nrdE-nrdF
  Sites: ACACAGAATATAGTAT at -360 (score 4.7); CCACAACATGTTGTGG at -328 (score 4.3); ACACTACATGTAGTGG at -176 (score 4.6)
  nrdI (SH2163): NrdI protein involved in ribonucleotide reductase function
  nrdE (SH2162): ribonucleotide-diphosphate reductase alpha subunit
  nrdF (SH2161): ribonucleotide-diphosphate reductase beta subunit
